Valine, leucine and isoleucine biosynthesis in Lactococcus lactis
Subsystem of Koduru2022 - Lactococcus lactis subsp. cremoris MG1363 (BioModels MODEL2210190011), a genome-scale metabolic model of Lactococcus lactis. It holds 12 reactions and 7 genes.

1. isoleucine transaminase (ILETA), EC 2.6.1.42
   2_Oxoglutarate + L_Isoleucine <=> S 3 Methyl 2 oxopentanoate + L_Glutamate  (cytosol)
   Genes: COBRAProtein324

2. 2 hydroxy 3 methylpentanoate dehydrogenase (2H3MPDH), EC 1.1.1.1
   S 3 Methyl 2 oxopentanoate + H + Nicotinamide adenine dinucleotide reduced <=> 2 hydroxy 3 methyl pentanoate + NAD+  (cytosol)
   Genes: COBRAProtein1

3. leucine transaminase (LEUTA), EC 2.6.1.6
   2_Oxoglutarate + L_Leucine <=> 4 Methyl 2 oxopentanoate + L_Glutamate  (cytosol)
   Genes: COBRAProtein324

4. L 2 hydroxyisocaproate dehydrogenase (2HXICDH), EC 1.1.1.1
   4 Methyl 2 oxopentanoate + H + Nicotinamide adenine dinucleotide reduced <=> L 2 hydroxyisocaproate + NAD+  (cytosol)
   Genes: COBRAProtein1

5. 3-isopropylmalate dehydrogenase (OMCDC), EC 1.1.1.85
   3-Carboxy-4-methyl-2-oxopentanoate + H <=> 4 Methyl 2 oxopentanoate + CO2  (cytosol)
   Genes: COBRAProtein318

6. valine transaminase (VALTA), EC 2.6.1.42
   2_Oxoglutarate + L_Valine <=> 3 Methyl 2 oxobutanoate + L_Glutamate  (cytosol)
   Genes: COBRAProtein324

7. 2 hydroxy 3 methylbutanoate dehydrogenase (2H3MBDH), EC 1.1.1.1
   3 Methyl 2 oxobutanoate + H + Nicotinamide adenine dinucleotide reduced <=> 2 hydroxy 3 methyl butanoate + NAD+  (cytosol)
   Genes: COBRAProtein1

8. 2 isopropylmalate hydratase (IPPMIb), EC 4.2.1.33
   2_Isopropylmaleate + H2O <=> 3 Carboxy 3 hydroxy 4 methylpentanoate  (cytosol)
   Genes: COBRAProtein328 and COBRAProtein329

9. ketol acid reductoisomerase 2 Acetolactate (KARA2), EC 1.1.1.86
   S 2 Aceto 2 hydroxybutanoate + H + Nicotinamide adenine dinucleotide phosphate reduced <=> R 2 3 Dihydroxy 3 methylpentanoate + NADP+  (cytosol)
   Genes: COBRAProtein1

10. Dihydroxy acid dehydratase 2 3 dihydroxy 3 methylpentanoate (DHAD2), EC 4.2.1.9
   R 2 3 Dihydroxy 3 methylpentanoate => S 3 Methyl 2 oxopentanoate + H2O  (cytosol)
   Genes: COBRAProtein171

11. 3-isopropylmalate dehydrogenase (IPMD), EC 1.1.1.85
   3 Carboxy 2 hydroxy 4 methylpentanoate + NAD+ <=> 3-Carboxy-4-methyl-2-oxopentanoate + H + Nicotinamide adenine dinucleotide reduced  (cytosol)
   Genes: COBRAProtein318

12. (2R,3S)-3-methylmalate:NAD+ oxidoreductase (MMNOR)
   D-erythro-3-Methylmalate + NAD+ <=> 2_Oxobutanoate + CO2 + Nicotinamide adenine dinucleotide reduced  (cytosol)
   Genes: COBRAProtein318 or COBRAProtein650

Genes: COBRAProtein1, COBRAProtein171, COBRAProtein324, COBRAProtein328, COBRAProtein329, COBRAProtein318, COBRAProtein650